Schematic diagram illustrating the feedback loop of FGF/FGFR signaling and brachyury
The FGFR/MEK/ERK/brachyury pathway is critical for chordoma cell growth and survival. Yunping Hu, et al. Carcinogenesis. 2014 Jul;35(7):1491-1499. PMC4593008, F7

Schematic diagram illustrating the feedback loop of FGF/FGFR signaling and brachyury. FGF binds to FGFR to induce FGFR phosphorylation and further activate MEK/ERK, which results in an increased brachyury expression. Brachyury in turn promotes the secretion of FGF and enhances FGF/FGFR signaling and, subsequently, MEK and ERK. This feedback loop of FGF/FGFR signaling and brachyury may be critical for chordoma cell growth, survival and EMT.
